Organism: Arabidopsis thaliana
Source: PlantGSEA

Genes (42):
- ADH1 (alcohol dehydrogenase 1)
- AFP1 (ABI five binding protein)
- APL4 (Glucose-1-phosphate adenylyltransferase family protein)
- AT1G16850 (uncharacterized protein)
- AT1G68500 (uncharacterized protein)
- AT2G21820 (seed maturation protein)
- AT2G37870 (Bifunctional inhibitor/lipid-transfer protein/seed storage 2S albumin superfamily protein)
- AT2G41190 (Transmembrane amino acid transporter family protein)
- AT3G13672 (TRAF-like superfamily protein)
- AT3G53980 (Bifunctional inhibitor/lipid-transfer protein/seed storage 2S albumin superfamily protein)
- AT4G33150 (lysine-ketoglutarate reductase/saccharopine dehydrogenase bifunctional enzyme)
- AT4G33905 (Peroxisomal membrane 22 kDa (Mpv17/PMP22) family protein)
- AT5G01300 (PEBP (phosphatidylethanolamine-binding protein) family protein)
- AT5G15190 (uncharacterized protein)
- AT5G22460 (alpha/beta-Hydrolases superfamily protein)
- AT5G37540 (Eukaryotic aspartyl protease family protein)
- AT5G50360 (von willebrand factor A domain protein)
- CSLG2 (cellulose synthase like G2)
- DAA1 (P-loop containing nucleoside triphosphate hydrolases superfamily protein)
- DI21 (drought-induced 21)
- EGY3 (ethylene-dependent gravitropism-deficient and yellow-green-like 3)
- ELIP1 (Chlorophyll A-B binding family protein)
- ENODL1 (early nodulin-like protein 1)
- EXLB1 (expansin-like B1)
- GSTU4 (glutathione S-transferase tau 4)
- HAI1 (PP2C protein (Clade A protein phosphatases type 2C))
- HAI2 (highly ABA-induced PP2C protein 2)
- HIPP22 (Heavy metal transport/detoxification superfamily protein)
- HSP70 (heat shock protein 70)
- LEA4-5 (Late Embryogenesis Abundant 4-5)
- LEA7 (Late embryogenesis abundant protein (LEA) family protein)
- LTI65 (CAP160 protein)
- LTP4 (lipid transfer protein 4)
- MAN1 (Glycosyl hydrolase superfamily protein)
- MGL (methionine gamma-lyase)
- NAC019 (NAC domain containing protein 19)
- RAB18
- SAG29 (senescence-associated gene 29)
- SIP2 (seed imbibition 2)
- SRG1 (senescence-related gene 1)
- SWEET4 (Nodulin MtN3 family protein)
- TSPO (TSPO(outer membrane tryptophan-rich sensory protein)-like protein)

Commonly up regulated (> 2fold) with drought (Table S7 PubmedID:18849493)

Gene list: PERERA_DROUGHT_UP
The phosphoinositide pathway and inositol-1,4,5-trisphosphate (InsP3) are implicated in plant responses to stress. To determine the downstream consequences of altered InsP3-mediated signaling, we generated transgenic Arabidopsis thaliana plants expressing the mammalian type I inositol polyphosphate 5-phosphatase (InsP 5-ptase), which specifically hydrolyzes soluble inositol phosphates and terminates the signal. Rapid transient Ca2+ responses to a cold or salt stimulus were reduced by ;30% in these transgenic plants. Drought stress studies revealed, surprisingly, that the InsP 5-ptase plants lost less water and exhibited increased drought tolerance. The onset of the drought stress was delayed in the transgenic plants, and abscisic acid (ABA) levels increased less than in the wild-type plants. Stomatal bioassays showed that transgenic guard cells were less responsive to the inhibition of opening by ABA but showed an increased sensitivity to ABA-induced closure. Transcript profiling revealed that the drought-inducible ABA-independent transcription factor DREB2A and a subset of DREB2A-regulated genes were basally upregulated in the InsP 5-ptase plants, suggesting that InsP3 is a negative regulator of these DREB2A-regulated genes. These results indicate that the drought tolerance of the InsP 5-ptase plants is mediated in part via a DREB2A-dependent pathway and that constitutive dampening of the InsP3 signal reveals unanticipated interconnections between signaling pathways.
Authors: Liming Lai and Xijin Ge
Collection: Literature
